# Sulconazole Drug Metabolism (SMP0130799, PW132467)

Organism: Homo sapiens
Category: Metabolite Pathway / Metabolic

## Summary
Sulconazole is a drug that is not metabolized by the human body as determined by current research and biotransformer analysis. Sulconazole passes through the liver and is then excreted from the body mainly through the kidney.

## Proteins
Solute carrier organic anion transporter family member 1B1 (SLCO1B1, Q9Y6L6)

## Compounds and other labels in the diagram
Liver

## References
PMID 29126136, PMID 10358072, PMID 10601278, PMID 10644574